Rps23: innate immunity interactions
Curated in InnateDB. Organism: Mus musculus.

Eed interacts with Rps23 (physical association). coimmunoprecipitation, stem cell, embryo, PMID 24457600; affinity chromatography technology, PMID 24457600